Pathway figure: IL-33/ST2 Pathway in Cerebral Malaria
Paper: The IL-33/ST2 Pathway in Cerebral Malaria. Corine Glineur, et al. Int J Mol Sci. 2022 Nov;23(21):13457. PMC9658244, F2
Candidate Homo sapiens genes, from OCR of the figure and alias matching: IL1B, CD40, CD80, CD86, IL5, IL33, ST2
Candidate Mus musculus genes, from OCR of the figure and alias matching: Il1b, Cd40, Cd80, Cd86, Il5

Caption: Role of IL-33 in immune response. IL-33 is a potent multi-organ pro-inflammatory cytokine acting on cells involved in Th1 orTh2 responses.
